MNXR134272: reaction in the MetaNetX namespace

Reaction: UDP-N-acetyl-alpha-D-galactosamine (MNXM1100890) = a glycoprotein (MNXM39799)
Not balanced or not checked.
Compounds:
- UDP-N-acetyl-alpha-D-galactosamine (MNXM1100890; chebi:67138), C17H25N3O17P2, charge -2, SMILES CC(=O)N[C@H]1[C@@H](OP(=O)([O-])OP(=O)([O-])OC[C@H]2O[C@@H](N3C=CC(=O)NC3=O)[C@H](O)[C@@H]2O)O[C@H](CO)[C@H](O)[C@@H]1O
- a glycoprotein (MNXM39799; metacycM:Glycoproteins), C28H47N5O18, charge 0, SMILES CC(O)=N[C@H]1[C@H](O[C@H]2[C@H](O)[C@@H](N=C(C)O)C(N=C(O)C[C@H](N=C(C)O)C(=N)O)O[C@@H]2CO)O[C@H](CO)[C@@H](O[C@@H]2O[C@H](CO)[C@@H](O)[C@H](O)[C@@H]2O)[C@@H]1O

The same reaction in each source database:
- ModelSEED rxn01120: UDP-N-acetyl-D-galactosamine = Glycoprotein
